Serine palmitoyltransferase complex, SPTLC1-SPTLC2-SPTSSB variant
Organism: Homo sapiens
Complex Portal accession: CPX-6664
Also called: SPT complex; Serine C-palmitoyltransferase complex
Assembly: Heterohexamer

Catalyzes the first, rate-limiting step of the sphingolipid synthesis pathway, driving the condensation of L-serine and acyl-CoA thioester substrates to form 3-dehydrosphinganinium (CHEBI:58299). The SPTLC1-SPTLC2-SPTSSB complex shows a strong preference for a C16-CoA and C18-CoA substrates or longer, such as stearoyl-CoA.

Properties: The cytosolic regions of SPTLC1 and SPTLC2 interact to form a heterodimer which further assembles into a dimer-of-dimers. SPTSSB then interacts with SPTLC2 via its cytosolic interfacial helix and appears to promote the catalytic activity of the complex by stabilizing SPTLC2 but, unlike SPTSSA (Q969W0), does not block binding of longer length substrates to the substrate-binding tunnel formed mainly by SPTLC2. The pyridoxal 5'-phosphate (PLP) molecules bind primarily to SPTLC2 residues, where the amine group of L-serine attacks and displaces the lysine bound to PLP indicating that SPTLC2 is the catalytic subunit of the enzyme complex.

Gene Ontology: endoplasmic reticulum membrane (GO:0005789); serine C-palmitoyltransferase activity (GO:0004758); serine C-palmitoyltransferase complex (GO:0017059); sphingosine biosynthetic process (GO:0046512)

Components:
- pyridoxal 5'-phosphate(2-) (CHEBI:597326), 2 copies
- SPTLC1 (Serine palmitoyltransferase 1, UniProt O15269), 2 copies
- SPTLC2 (Serine palmitoyltransferase 2, UniProt O15270), 2 copies
- SPTSSB (Serine palmitoyltransferase small subunit B, UniProt Q8NFR3), 2 copies

Disease: Hereditary sensory neuropathy type I (HSN I) [MONDO:0018213]: a slowly progressive neurological disorder characterised by prominent predominantly distal sensory loss, autonomic disturbances, autosomal dominant inheritance, and juvenile or adulthood disease onset.
EC: 2.3.1.50
Rhea reactions: RHEA:14761, RHEA:33683
Reactome: R-HSA-428140
Evidence: biological system reconstruction evidence based on paralogy evidence used in manual assertion (ECO:0005546)
References: PMID 33558761, PMID 19416851